Iodoacetates
organism not stated, Comparative Toxicogenomics Database, MeSH D007461

Effects on cell and tissue processes:
- [PDGFB protein binds to PDGFB protein] inhibits the reaction [[Iodoacetates co-treated with Antimycin A] results in increased cell death], in Retina, Microvessels (PMID 11840346)
- Tolbutamide inhibits the reaction [[PDGFB protein binds to PDGFB protein] inhibits the reaction [[Iodoacetates co-treated with Antimycin A] results in increased cell death]], in Retina, Microvessels (PMID 11840346)
